Nipsnap2 (MGI:MGI:1278343)
GO-CAM causal activity model. Organism: Mus musculus.

Annotated activities:
- Nipsnap2 has no recorded molecular function [GO_REF:0000015]
Other statements:
- Nipsnap2 (located in mitochondrion (part of brain)) [PMID 14651853]
- Nipsnap2 (located in mitochondrion (part of heart)) [PMID 14651853]
- Nipsnap2 (located in mitochondrion (part of liver)) [PMID 14651853]
- Nipsnap2 (located in mitochondrion (part of metanephros)) [PMID 14651853]
- Nipsnap2 (located in mitochondrion) [PMID 18614015]